Organism: Streptococcus mitis B6
Source: RegPrecise 3
Regulator type: Transcription factor
Regulation mode: repressor
Size: 1 genes in 1 operons
Method: comparative genomics reconstruction; positions are relative to the first gene's start codon

Regulated operons:
Operon bioY
  Sites: TTTGTTACC-(16)-GTTGACAAT at -87 (score 8.3); ATAGTTACT-(16)-GTTAACTAT at -35 (score 8.2)
  bioY (smi_0834): Substrate-specific component BioY of biotin ECF transporter

Regulon: BirA regulon
Biological process: Biotin biosynthesis
Effector: Biotin
Regulator family: BirA
Regulator locus tag: smi_0511
Regulog: BirA - Streptococcaceae
